Organism: Klebsiella variicola (strain 342) (Klebsiella pneumoniae)

Sub-pathway: (S)-dihydroorotate from bicarbonate
Step 2 of 3: Aspartate carbamoyltransferase catalytic subunit, gene pyrB (KPK_5011), UniProt B5Y2U6, EC 2.1.3.2
  carbamoyl phosphate + L-aspartate = N-carbamoyl-L-aspartate + phosphate + H(+) [RHEA:20013]
  Function: Catalyzes the condensation of carbamoyl phosphate and aspartate to form carbamoyl aspartate and inorganic phosphate, the committed step in the de novo pyrimidine nucleotide biosynthesis pathway.
  Evidence for the pathway: by sequence model
Step 3 of 3: Dihydroorotase, gene pyrC (KPK_3483), UniProt B5XXJ5, EC 3.5.2.3
  (S)-dihydroorotate + H2O = N-carbamoyl-L-aspartate + H(+) [RHEA:24296]
  Cofactors: Zn(2+)
  Evidence for the pathway: by sequence model

Sub-pathway: orotate from (S)-dihydroorotate (quinone route)
Step 1 of 1: Dihydroorotate dehydrogenase (quinone), gene pyrD (KPK_3594), UniProt B5XY59, EC 1.3.5.2
  (S)-dihydroorotate + a quinone = orotate + a quinol [RHEA:30187]
  Cofactors: FMN
  Location: Cell membrane; Peripheral membrane protein
  Evidence for the pathway: by sequence model

Sub-pathway: UMP from orotate
Step 1 of 2: Orotate phosphoribosyltransferase, gene pyrE (KPK_0111), UniProt B5XTG0, EC 2.4.2.10
  orotidine 5'-phosphate + diphosphate = orotate + 5-phospho-alpha-D-ribose 1-diphosphate [RHEA:10380]
  Cofactors: Mg(2+)
  Function: Catalyzes the transfer of a ribosyl phosphate group from 5-phosphoribose 1-diphosphate to orotate, leading to the formation of orotidine monophosphate (OMP).
  Evidence for the pathway: by sequence model
Step 2 of 2: Orotidine 5'-phosphate decarboxylase, gene pyrF (KPK_3157), UniProt B5XS09, EC 4.1.1.23
  orotidine 5'-phosphate + H(+) = UMP + CO2 [RHEA:11596]
  Function: Catalyzes the decarboxylation of orotidine 5'-monophosphate (OMP) to uridine 5'-monophosphate (UMP).
  Evidence for the pathway: by sequence model

Pathway: UMP biosynthesis via de novo pathway (pyrimidine metabolism) in Klebsiella variicola (strain 342) (Klebsiella pneumoniae).
